Reaction: (2E)-hexadecenal (MNXM1371120) + H(+) (MNXM1) + NADPH (MNXM738702) = hexadecanal (MNXM528) + NADP(+) (MNXM5)
Mass and charge balanced.

The same reaction in each source database:
- KEGG: Hexadecanal + NADP+ <=> Hexadecenal + NADPH + H+
- MetaCyc: hexadecanal + NADP+ <= (2E)-hexadecenal + NADPH + H+
- Rhea: hexadecanal + NADP(+) = (2E)-hexadecenal + NADPH + H(+)
- ModelSEED: NADP + Hexadecanal = NADPH + H+ + 2-trans-Hexadecenal
- VMH: h + Nicotinamide adenine dinucleotide phosphate - reduced + Hexadecenal => Nicotinamide adenine dinucleotide phosphate + hexadecanal

Names: hexadecanal:NADP+ delta2-oxidoreductase; 2-alkenal reductase; 2-hexadecenal reductase; R02463; hexadecanal: NADP+ oxidoreductase
EC numbers: 1.3.1.27 (2-hexadecenal reductase)
Source identifiers: KEGG R02463, MetaCyc 2-HEXADECENAL-REDUCTASE-RXN, Rhea 12444, ModelSEED rxn01782, VMH r1457
MetaNetX MNXR197798
